Text mining of the figure suggests these Homo sapiens genes: CRK, MAPK14, MAPK1, AIMP2, GRAP2, AHSA1, POLDIP2, MAPK11, MAPK12, MAPK13, PLCB1, PLCB2, PLCB3, PLCB4, CAMK2G, LMCD1

Caption: Proposed signaling pathway in VSMCs in response to AngII stimulation leading to LMCD1 upregulation. AngII induces LMCD1 upregulation via AT1-R activation, mediated through Gq/11 protein coupling. The α subunit of Gq/11 activates phospholipase-C β (PLCβ), which cleaves phosphatidylinositol 4,5-bisphosphate (PIP2) to diacylglycerol and inositol 1,4,5-trisphosphate (IP3). IP3 triggers Ca2+ release from the endoplasmic reticulum, leading to activation of the p38 MAPK pathway probably via multiple mechanisms, including calcium/calmodulin-dependent protein kinase II (CaMKII) activation. The p38 MAPK pathway ultimately drives the upregulation of LMCD1 in the nucleus
Paper: Role of LMCD1 in the Long-Term Effects of Angiotensin II in Vascular Smooth Muscle Cells. Janka Borbála Gém, et al. Int J Mol Sci. 2025 May;26(9). PMC12071511, F9
Pathway figure: Proposed signaling pathway in VSMCs in response to AngII stimulation leading to LMCD1 upregulation
